One subsystem of OptFlux repository model iAP358, a genome-scale metabolic model of an organism that the file does not name: 4 reactions.

1. rmlA
   dTTP + D-glucose 1-phosphate <=> dTDP-glucose + diphosphate  (cytoplasm)

2. rmlB
   dTDP-glucose => dTDP-4-dehydro-6-deoxy-D-glucose + H2O  (cytoplasm)

3. cpsM
   dTDP-4-dehydro-6-deoxy-D-glucose => dTDP-4-dehydro-6-deoxy-L-mannose  (cytoplasm)

4. rmlC
   dTDP-4-dehydro-6-deoxy-L-mannose + H(+) + NADPH <=> dTDP-rhamnose + NADP(+)  (cytoplasm)

Subsystem: Nucleotide sugars metabolism